Pathway figure: Polymerase θ Coordinates Multiple Intrinsic Enzymatic Activities during DNA Repair
Paper: Polymerase θ Coordinates Multiple Intrinsic Enzymatic Activities during DNA Repair. Karl E. Zahn, et al. Genes (Basel). 2021 Sep;12(9):1310. PMC8470613, F4
Automatic matches of the figure's words to Homo sapiens gene names (unchecked): ERVW-4, SRSF1, ALOX5AP, LIG1, LRIG1, LIG3, LRIG3

Caption: The repair of DSBs by the TMEJ pathway depends critically on pol θ to provide dNTP-dependent 3′-end trimming and template-dependent DNA synthesis activities at appropriate microhomologies.
